Slc34a1 (MGI:MGI:1345284)
Organism: Mus musculus
Type: Gene Ontology causal activity model

Annotated activities:
- Slc34a1 acts causally upstream of or within bone remodeling [PMID 9560283]
- Slc34a1 has protein binding; input Nherf1; occurs in metanephros [PMID 12606316]
Other statements:
- Slc34a1 (located in basolateral plasma membrane (part of osteoclast)) [PMID 12606316]
- Slc34a1 (located in plasma membrane) [PMID 17574207]
- Slc34a1 (located in vesicle) [PMID 23863468]